Pathway: N(7)-methylguanine-tRNA biosynthesis
Organism: Photorhabdus laumondii subsp. laumondii (strain DSM 15139 / CIP 105565 / TT01) (Photorhabdus luminescens subsp. laumondii)

Class: tRNA modification

Member: tRNA (guanine-N(7)-)-methyltransferase, gene trmB (plu1170), UniProt Q7N7H9, EC 2.1.1.33
  guanosine(46) in tRNA + S-adenosyl-L-methionine = N(7)-methylguanosine(46) in tRNA + S-adenosyl-L-homocysteine [RHEA:42708]
  Function: Catalyzes the formation of N(7)-methylguanine at position 46 (m7G46) in tRNA.
  Evidence for the pathway: by sequence model
